EC 2.7.7.60: 2-C-methyl-D-erythritol 4-phosphate cytidylyltransferase (BRENDA) (part 3 of 3)

Protein in Agrobacterium tumefaciens: studied in [Gabrielsen 2004]; enzyme gene ispD is fused to gene ispF to encode a bifunctional enzyme catalyzing synthesis of 4-diphosphocytidyl2-C-methyl D-erythritol and of 2-C-methyl-D-erythritol 2,4-cyclodiphosphate [Lherbet 2006]
Reaction and mechanism in Agrobacterium tumefaciens: CTP + 2-C-methyl-D-erythritol 4-phosphate = diphosphate + 4-(cytidine 5'-diphospho)-2-C-methyl-D-erythritol (no kinetic evidence for substrate channelling) [Lherbet 2006]
Natural substrates and products in Agrobacterium tumefaciens: CTP + 2-C-methyl-D-erythritol 4-phosphate -> diphosphate + 4-(cytidine 5'-diphospho)-2-C-methyl-D-erythritol (essential enzyme in the mevalonate-independent pathway of isoprenoid biosynthesis) [Gabrielsen 2004]
Substrates and products in Agrobacterium tumefaciens: CTP + 2-C-methyl-D-erythritol 4-phosphate -> diphosphate + 4-(cytidine 5'-diphospho)-2-C-methyl-D-erythritol [Gabrielsen 2004]
Variants in Agrobacterium tumefaciens: D152A (catalytically inactive) [Lherbet 2006]
Subunits in Agrobacterium tumefaciens: hexamer [Gabrielsen 2004]; monomer (sedimentation velocity experiments, both wild-type and mutant D152A) [Lherbet 2006]
Crystal structure in Agrobacterium tumefaciens: hanging drop vapor diffusion method [Gabrielsen 2004]
Names used in Agrobacterium tumefaciens: IspDF (bifunctional enzyme catalyzing non-consecutive reactions in the 1-deoxy-D-xylulose 5-phosphate pathway of isoprenoid precursor biosynthesis) [Gabrielsen 2004]

Protein in Listeria monocytogenes: studied in [Brault 2016]
Natural substrates and products in Listeria monocytogenes: CTP + 2-C-methyl-D-erythritol 4-phosphate -> diphosphate + 4-(cytidine 5'-diphospho)-2-C-methyl-D-erythritol [Brault 2016]
Substrates and products in Listeria monocytogenes: using an assay method for determination of the catalytic activity measuring the production of radiolabeled 4-(cytidine 5'-diphospho)-2-C-methyl-D-erythritol from 14C-labeled 2-C-methyl-D-erythritol 4-phosphate, and separation of non-radioactive 4-(cytidine 5'-diphospho)-2-C-methyl-D-erythritol from CTP by C18 reverse phase HPLC with a mobile phase of 0.1 M ammonium bicarbonate (98%) and acetonitrile (2%) at pH 7.4 [Brault 2016]
Function in Listeria monocytogenes: evolution (the enzyme is a member of the cytidylyltransferase family of enzymes that utilize cytidine 5'-triphosphate (CTP) to synthesize molecules that are typically precursors to membrane phospholipids) [Brault 2016]
pH optimum in Listeria monocytogenes: 7 (assay at) [Brault 2016]
Temperature optimum in Listeria monocytogenes: 37 °C (assay at) [Brault 2016]
Application in Listeria monocytogenes: analysis (CTP:phosphocholine cytidylyltransferase enzyme assay that employs separation of non-radioactive 4-(cytidine 5'-diphospho)-2-C-methyl-D-erythritol from CTP. The assay can be applied to glycerol 3-phosphate cytidylyltransferase and CTP:2-C-methyl-D-erythritol-4-phosphate cytidylyltransferase synthetase (CMS), members of the cytidylyltransferase family that produce CDP-glycerol and CDP-methylerythritol, respectively) [Brault 2016]
Names used in Listeria monocytogenes: CMS [Brault 2016]; CTP:2-C-methyl-D-erythritol-4-phosphate cytidylyltransferase synthetase [Brault 2016]; cytidylyltransferase [Brault 2016]

Protein in Campylobacter jejuni: studied in [Gabrielsen 2004]
Natural substrates and products in Campylobacter jejuni: CTP + 2-C-methyl-D-erythritol 4-phosphate -> diphosphate + 4-(cytidine 5'-diphospho)-2-C-methyl-D-erythritol (essential enzyme in the mevalonate-independent pathway of isoprenoid biosynthesis) [Gabrielsen 2004]
Substrates and products in Campylobacter jejuni: CTP + 2-C-methyl-D-erythritol 4-phosphate -> diphosphate + 4-(cytidine 5'-diphospho)-2-C-methyl-D-erythritol [Gabrielsen 2004]
Subunits in Campylobacter jejuni: hexamer (6 * 41700, crystal structure analysis) [Gabrielsen 2004]
Molecular weight in Campylobacter jejuni: 41700 Da (6 * 41700, crystal structure analysis) [Gabrielsen 2004]; 250000 Da (analytical ultracentrifugation) [Gabrielsen 2004]
Crystal structure in Campylobacter jejuni: hanging drop vapor diffusion method [Gabrielsen 2004]
Names used in Campylobacter jejuni: IspDF (bifunctional enzyme catalyzing non-consecutive reactions in the 1-deoxy-D-xylulose 5-phosphate pathway of isoprenoid precursor biosynthesis) [Gabrielsen 2004]

Protein in Ginkgo biloba: MECT (Q0R5D7) [Kim 2006]
Source tissue in Ginkgo biloba: leaf (transcription level of enzyme remains constant for at least one month) [Kim 2006]; root (embryonic root, transcription level of enzyme remains constant for at least one month) [Kim 2006]
Post-translational modification in Ginkgo biloba: proteolytic modification (sequence contains a N-terminal chloroplast transit peptide of 88 amino acids) [Kim 2006]
Variants in Ginkgo biloba: heterologous expression in Escherichia coli lacking corresponding enzyme activity rescues the mutant [Kim 2006]
Subunits in Ginkgo biloba: x * 36300, calculated [Kim 2006]
Molecular weight in Ginkgo biloba: 36300 Da (x * 36300, calculated) [Kim 2006]
pI in Ginkgo biloba: 9.1 (calculated) [Kim 2006]

Protein in Mycobacterium tuberculosis H37Rv: H37Rv [Shi 2007]; ispD (P9WKG9) [Obiol-Pardo 2010, Imlay 2016, Kumar 2020]
Natural substrates and products in Mycobacterium tuberculosis H37Rv: CTP + 2-C-methyl-D-erythritol 4-phosphate -> diphosphate + 4-(cytidine 5'-diphospho)-2-C-methyl-D-erythritol [Obiol-Pardo 2010, Imlay 2016, Kumar 2020]
Substrates and products in Mycobacterium tuberculosis H37Rv: 2-C-methyl-D-erythritol 4-phosphate + ATP -> diphosphate + 4-(adenine 5'-diphospho)-2-C-methyl-D-erythritol (13% activity compared to CTP as substrate, 30°C, 15 min, pH8) [Shi 2007]; 2-C-methyl-D-erythritol 4-phosphate + CTP -> diphosphate + 4-(cytidine 5'-diphospho)-2-C-methyl-D-erythritol (30°C, 15 min, pH8; product: coupled to hydrolysis of diphosphate to phosphate followed by complex formation with ammonium molybdate-malachite green (absorbance at 630 nm)) [Shi 2007]; monofunctional enzyme [Shi 2007]; GTP, UTP and ITP are no substrates [Shi 2007]

Protein in Plasmodium vivax Salvador I: PVX_081425 (A5K9U5) [Imlay 2016]; PVX_081425 (A5K9U5) (obtained from clinical isolates) [Saggu 2018]
Natural substrates and products in Plasmodium vivax Salvador I: CTP + 2-C-methyl-D-erythritol 4-phosphate -> diphosphate + 4-(cytidine 5'-diphospho)-2-C-methyl-D-erythritol [Imlay 2016, Saggu 2018]
Substrates and products in Plasmodium vivax Salvador I: dCTP + 2-C-methyl-D-erythritol 4-phosphate -> diphosphate + 4-(deoxycytidine 5'-diphospho)-2-C-methyl-D-erythritol [Saggu 2018]; the PvIspD enzyme is highly specific for CTP, 20% of the activity with CTP is shown with dCTP, and below 10% activity with ATP, dATP, dGTP, and dTTP [Saggu 2018]

Protein in Streptomyces coelicolor CH999: CH999 [Cane 2001]
Natural substrates and products in Streptomyces coelicolor CH999: CTP + 2-C-methyl-D-erythritol-4-phosphate -> diphosphate + 4-(cytidine 5'-diphospho)-2-C-methyl-D-erythritol (part of mevalonate-indpendent pathway for isoprenoid biosynthesis) [Cane 2001]
Substrates and products in Streptomyces coelicolor CH999: CTP + 2-C-methyl-D-erythritol 4-phosphate -> diphosphate + 4-(cytidine 5'-diphospho)-2-C-methyl-D-erythritol [Cane 2001]

Protein in Plasmodium falciparum Tanzania (20000708): A0A024WEN0 [Chellapandi 2019]
Natural substrates and products in Plasmodium falciparum Tanzania (20000708): CTP + 2-C-methyl-D-erythritol 4-phosphate -> diphosphate + 4-(cytidine 5'-diphospho)-2-C-methyl-D-erythritol [Chellapandi 2019]
Substrates and products in Plasmodium falciparum Tanzania (20000708): substrate molecular docking study, binding site mapping and analysis [Chellapandi 2019]

Protein in Escherichia coli DH5-alpha: DH5alpha [Rohdich 1999]
Natural substrates and products in Escherichia coli DH5-alpha: CTP + 2-C-methyl-D-erythritol-4-phosphate -> diphosphate + 4-(cytidine 5'-diphospho)-2-C-methyl-D-erythritol (product: intermediate in the deoxyxylulose pathway of isoprenoid biosynthesis) [Rohdich 1999]

Protein in Francisella tularensis FSC155: studied in [Tsang 2011]
Substrates and products in Francisella tularensis FSC155: CTP + 2-C-methyl-D-erythritol 4-phosphate -> diphosphate + 4-(cytidine 5'-diphospho)-2-C-methyl-D-erythritol [Tsang 2011]

Protein in Mycobacterium tuberculosis ATCC 25618: ispD (P9WKG9) [Imlay 2016, Kumar 2020]
Natural substrates and products in Mycobacterium tuberculosis ATCC 25618: CTP + 2-C-methyl-D-erythritol 4-phosphate -> diphosphate + 4-(cytidine 5'-diphospho)-2-C-methyl-D-erythritol [Imlay 2016, Kumar 2020]

Protein in Francisella tularensis subsp. novicida Utah 112: ispD (A0Q5K1) [Haymond 2018]
Natural substrates and products in Francisella tularensis subsp. novicida Utah 112: CTP + 2-C-methyl-D-erythritol 4-phosphate -> diphosphate + 4-(cytidine 5'-diphospho)-2-C-methyl-D-erythritol [Haymond 2018]

Protein in Bacillus subtilis 168 / Bacillus subtilis DSM 23778: ispD (Q06755) [Jin 2016]
Natural substrates and products in Bacillus subtilis 168 / Bacillus subtilis DSM 23778: CTP + 2-C-methyl-D-erythritol 4-phosphate -> diphosphate + 4-(cytidine 5'-diphospho)-2-C-methyl-D-erythritol [Jin 2016]

References:
[Cane 2001] Cane, D.E.; Chow, C.; Lillo, A.; Kang, I. Molecular cloning, expression and characterization of the first three genes in the mevalonate-independent isoprenoid pathway in Streptomyces coelicolor (2001), Bioorg. Med. Chem., 9, 1467-1477.
[Rohdich 1999] Rohdich, F.; Wungsintaweekul, J.; Fellermeier, M.; Sagner, S.; Herz, S.; Kis, K.; Eisenreich, W.; Bacher, A.; Zenk, M.H. Cytidine 5'-triphosphate-dependent biosynthesis of isoprenoids: YgbP protein of Escherichia coli catalyzes the formation of 4-diphosphocytidyl-2-C-methylerythritol (1999), Proc. Natl. Acad. Sci. USA, 96, 11758-11763.
[Gabrielsen 2004] Gabrielsen, M.; Bond, C.S.; Hallyburton, I.; Hecht, S.; Bacher, A.; Eisenreich, W.; Rohdich, F.; Hunter, W.N. Hexameric assembly of the bifunctional methylerythritol 2,4-cyclodiphosphate synthase and protein-protein associations in the deoxy-xylulose-dependent pathway of isoprenoid precursor biosynthesis (2004), J. Biol. Chem., 279, 52753-52761.
[Lherbet 2006] Lherbet, C.; Pojer, F.; Richard, S.B.; Noel, J.P.; Poulter, C.D. Absence of substrate channeling between active sites in the Agrobacterium tumefaciens IspDF and IspE enzymes of the methyl erythritol phosphate pathway (2006), Biochemistry, 45, 3548-3553.
[Kim 2006] Kim, S.M.; Kuzuyama, T.; Chang, Y.J.; Kwon, H.J.; Kim, S.U. Cloning and functional characterization of 2-C-methyl-D-erythritol 4-phosphate cytidyltransferase (GbMECT) gene from Ginkgo biloba (2006), Phytochemistry, 67, 1435-1441.
[Shi 2007] Shi, W.; Feng, J.; Zhang, M.; Lai, X.; Xu, S.; Zhang, X.; Wang, H. Biosynthesis of isoprenoids: characterization of a functionally active recombinant 2-C-methyl-D-erythritol 4-phosphate cytidyltransferase (IspD) from Mycobacterium tuberculosis H37Rv (2007), J. Biochem. Mol. Biol., 40, 911-920.
[Obiol-Pardo 2010] Obiol-Pardo, C.; Cordero, A.; Rubio-Martinez, J.; Imperial, S. Homology modeling of Mycobacterium tuberculosis 2C-methyl-D-erythritol-4-phosphate cytidylyltransferase, the third enzyme in the MEP pathway for isoprenoid biosynthesis (2010), J. Mol. Model., 16, 1061-1073.
[Tsang 2011] Tsang, A.; Seidle, H.; Jawaid, S.; Zhou, W.; Smith, C.; Couch, R. Francisella tularensis 2-C-Methyl-D-Erythritol 4-phosphate Cytidylyltransferase: Kinetic characterization and phosphoregulation (2011), PLoS ONE, 6, e20884.
[Brault 2016] Brault, J.P.; Friesen, J.A. Characterization of cytidylyltransferase enzyme activity through high performance liquid chromatography (2016), Anal. Biochem., 510, 26-32.
[Imlay 2016] Imlay, L.; Armstrong, C.; Masters, M.; Li, T.; Price, K.; Edwards, R.; Mann, K.; Li, L.; Stallings, C.; Berry, N.; O'Neill, P.; Odom, A. Plasmodium IspD (2-C-methyl-D-erythritol 4-phosphate cytidyltransferase), an essential and druggable antimalarial target (2016), ACS Infect. Dis., 1, 157-167 .
[Haymond 2018] Haymond, A.; Dowdy, T.; Johny, C.; Johnson, C.; Ball, H.; Dailey, A.; Schweibenz, B.; Villarroel, K.; Young, R.; Mantooth, C.J.; Patel, T.; Bases, J.; Dowd, C.S.; Couch, R.D. A high-throughput screening campaign to identify inhibitors of DXP reductoisomerase (IspC) and MEP cytidylyltransferase (IspD) (2018), Anal. Biochem., 542, 63-75 .
[Saggu 2018] Saggu, G.S.; Garg, S.; Pala, Z.R.; Kochar, S.K.; Saxena, V. Deciphering the role of IspD (2-C-methyl-D-erythritol 4-phosphate cytidyltransferase) enzyme as a potential therapeutic drug target against Plasmodium vivax (2018), Gene, 675, 240-253 .
[Kumar 2020] Kumar, P.; Kumar, M.; Kumar, H.; Rana, S.; Kumar, J.; Sahoo, G. In silico targeting methylerythritol phosphate pathway IspD enzyme of Mycobacterium tuberculosis for novel anti-mycobacterial drug discovery (2020), J. Appl. Pharm. Sci., 10, 23-29 .
[Chellapandi 2019] Chellapandi, P.; Prathiviraj, R.; Prisilla, A. Deciphering structure, function and mechanism of Plasmodium IspD homologs from their evolutionary imprints (2019), J. Comput. Aided Mol. Des., 33, 419-436 .
[Jin 2016] Jin, Y.; Liu, Z.; Li, Y.; Liu, W.; Tao, Y.; Wang, G. A structural and functional study on the 2-C-methyl-D-erythritol-4-phosphate cytidyltransferase (IspD) from Bacillus subtilis (2016), Sci. Rep., 6, 36379 .